Relations of Homo sapiens SLC13A4 in Recon X, through Pathway Commons
The pairs below are inferred automatically from reactions and complexes. Any citations are for those, not for the pair itself.

SLC13A4 catalyses a step that follows the step catalysed by AKR1C4 [PMID 1119805, 2383427, 10535998, 15607730]; ATP1A1 [PMID 2430951, 2477373, 2559024, 2838329, 8798450, 8833915 and 13 more]; ATP1A2 [PMID 2430951, 2477373, 2559024, 2838329, 8798450, 8833915 and 13 more]; ATP1A3 [PMID 2430951, 2477373, 2559024, 2838329, 8798450, 8833915 and 13 more]; ATP1A4 [PMID 2430951, 2477373, 2559024, 2838329, 8798450, 8833915 and 13 more]; ATP1B1 [PMID 2430951, 2477373, 2559024, 2838329, 8798450, 8833915 and 13 more]; ATP1B2 [PMID 2430951, 2477373, 2559024, 2838329, 8798450, 8833915 and 13 more]; ATP1B3 [PMID 2430951, 2477373, 2559024, 2838329, 8798450, 8833915 and 13 more]; ATP1B4 [PMID 8833915, 9159180, 10456317, 10535998, 15607730]; CLTRN [PMID 10535998, 15607730, 15632147, 18195088, 18400692, 19184091 and 1 more]; RRM1 [PMID 1324004, 2206910, 10535998, 12719981, 14722772, 15166008 and 4 more]; RRM2 [PMID 1324004, 2206910, 10535998, 12719981, 14722772, 15166008 and 4 more]; RRM2B [PMID 1324004, 2206910, 10535998, 12719981, 14722772, 15166008 and 4 more]; SLC10A2 [PMID 6469982, 7592981, 8132774, 9109432, 10535998, 12851823 and 2 more]; SLC12A1 [PMID 7629105, 8640224, 10535998, 10617769, 12657561, 12739168 and 1 more]; SLC12A3 [PMID 8528245, 8670281, 8812482, 10535998, 12739168, 15607730]; SLC13A1 [PMID 10535998, 10811962, 11161786, 15607730]; SLC13A2 [PMID 8946005, 8967342, 10535998, 12177002, 12445824, 15607730]; SLC13A3 [PMID 10099705, 10535998, 10794676, 15607730]; SLC13A5 [PMID 8946005, 8967342, 10535998, 12177002, 12445824, 15607730]; SLC17A1 [PMID 8815811, 10535998, 12750889, 12759754, 12811560, 15607730]; SLC17A2 [PMID 8815811, 10535998, 12750889, 12759754, 12811560, 15607730]; SLC17A3 [PMID 8815811, 10535998, 12750889, 12759754, 12811560, 15607730]; SLC17A4 [PMID 8815811, 10535998, 12750889, 12759754, 12811560, 15607730]; SLC1A1 [PMID 10535998, 14530974, 15607730].
SLC13A4 catalyses a step that follows the step catalysed by SLC1A2 [PMID 10535998, 14530974, 15607730]; SLC1A4 [PMID 10535998, 11824937, 14502423, 14530974, 15607730]; SLC1A5 [PMID 10535998, 14530974, 15607730]; SLC1A6 [PMID 10535998, 14530974, 15607730]; SLC1A7 [PMID 10535998, 14530974, 15607730]; SLC20A1 [PMID 8815811, 10535998, 12750889, 12759754, 12811560, 15607730]; SLC22A5 [PMID 10535998, 10747860, 10891391, 10930503, 11133652, 11325958 and 3 more]; SLC23A1 [PMID 10471399, 10535998, 10556483, 10556521, 10631088, 11396616 and 4 more]; SLC24A2 [PMID 9478004, 10484410, 10535998, 10662833, 11294880, 12379639 and 2 more]; SLC24A3 [PMID 9478004, 10484410, 10535998, 10662833, 11294880, 12379639 and 2 more]; SLC25A10 [PMID 4441366, 10535998, 14598172, 15607730]; SLC25A20 [PMID 10535998, 10823827, 15607730]; SLC26A1 [PMID 10535998, 12759755, 15607730]; SLC26A11 [PMID 10535998, 12759755, 15607730]; SLC26A2 [PMID 10535998, 12759755, 15607730]; SLC26A3 [PMID 10535998, 12759755, 15607730]; SLC26A7 [PMID 10535998, 12759755, 15607730]; SLC26A9 [PMID 10535998, 12759755, 15607730]; SLC27A2 [PMID 10479480, 10535998, 12856180, 15522816, 15607730]; SLC27A3 [PMID 9878842, 10535998, 12856180, 15522816, 15607730]; SLC27A4 [PMID 9878842, 10535998, 12856180, 15522816, 15607730]; SLC27A5 [PMID 10479480, 10535998, 12856180, 15522816, 15607730]; SLC28A2 [PMID 10535998, 12856181, 15607730]; SLC28A3 [PMID 10535998, 12856181, 15607730]; SLC34A2 [PMID 8815811, 10535998, 12750889, 12759754, 12811560, 15607730].
SLC13A4 catalyses a step that follows the step catalysed by SLC34A3 [PMID 8815811, 10535998, 12750889, 12759754, 12811560, 15607730]; SLC38A1 [PMID 1348489, 1376926, 7534987, 8954799, 10391915, 10535998 and 11 more]; SLC38A2 [PMID 1348489, 7534987, 8954799, 10535998, 10747860, 10891391 and 9 more]; SLC38A3 [PMID 10535998, 10823827, 12845534, 15607730, 18195088]; SLC38A4 [PMID 1348489, 1376926, 7534987, 8954799, 10391915, 10535998 and 11 more]; SLC38A5 [PMID 10535998, 10823827, 12845534, 15607730, 18195088]; SLC3A1 [PMID 10535998, 14770310, 15607730]; SLC3A2 [PMID 1348489, 1376926, 7534987, 8954799, 10391915, 10535998 and 11 more]; SLC4A10 [PMID 10535998, 14722772, 15607730]; SLC4A7 [PMID 9235899, 9651366, 10347222, 10362779, 10535998, 10545938 and 9 more]; SLC4A8 [PMID 10535998, 14722772, 15607730]; SLC5A1 [PMID 1372904, 2490366, 7537337, 7789985, 8063771, 8559252 and 12 more]; SLC5A10 [PMID 1372904, 1415574, 7537337, 7789985, 8282810, 10535998 and 5 more]; SLC5A11 [PMID 1372904, 7537337, 7789985, 10535998, 12039040, 12133831 and 3 more]; SLC5A12 [PMID 1372904, 1415574, 7537337, 7789985, 8282810, 10535998 and 5 more]; SLC5A2 [PMID 1372904, 1415574, 7537337, 7789985, 8282810, 10535998 and 5 more]; SLC5A3 [PMID 1372904, 1415574, 2490366, 7537337, 7789985, 8063771 and 16 more]; SLC5A5 [PMID 1372904, 2490366, 7537337, 7789985, 8063771, 8559252 and 10 more]; SLC5A7 [PMID 10535998, 11027560, 11068039, 12675135, 15607730]; SLC5A9 [PMID 1372904, 1415574, 7537337, 7789985, 8282810, 10535998 and 6 more]; SLC6A1 [PMID 10535998, 12719981, 15607730]; SLC6A11 [PMID 10535998, 12719981, 15607730]; SLC6A12 [PMID 10535998, 12719981, 15607730]; SLC6A13 [PMID 10535998, 12719981, 15607730]; SLC6A14 [PMID 1348489, 1376926, 7534987, 8954799, 10391915, 10535998 and 14 more].
SLC13A4 catalyses a step that follows the step catalysed by SLC6A2 [PMID 10535998, 12719981, 15607730]; SLC6A20 [PMID 10535998, 15607730, 15632147, 18195088, 18400692, 19184091 and 1 more]; SLC6A3 [PMID 10535998, 12719981, 15607730]; SLC6A4 [PMID 10535998, 12719981, 15607730]; SLC6A5 [PMID 10535998, 12719981, 15607730]; SLC6A6 [PMID 1324004, 2206910, 8010975, 10535998, 12719981, 15166008 and 4 more]; SLC6A7 [PMID 10535998, 12719981, 15607730]; SLC6A8 [PMID 10535998, 12719981, 15607730]; SLC7A1 [PMID 1348489, 1376926, 7534987, 8954799, 10391915, 10535998 and 11 more]; SLC7A2 [PMID 1348489, 1376926, 7534987, 8954799, 10391915, 10535998 and 11 more]; SLC7A3 [PMID 1348489, 1376926, 7534987, 8954799, 10391915, 10535998 and 11 more]; SLC7A5 [PMID 10535998, 14770309, 14770310, 15607730]; SLC7A6 [PMID 10535998, 11546643, 14770309, 14770310, 15607730, 18195088]; SLC7A7 [PMID 10535998, 11546643, 14770310, 15607730, 18195088]; SLC7A9 [PMID 10535998, 12811560, 15607730]; SLC8A2 [PMID 2484986, 10535998, 12406570, 15607730]; SLC9A1 [PMID 2536298, 2581505, 7631746, 7759094, 8199403, 8595899 and 5 more]; SLC9A2 [PMID 2536298, 2581505, 7631746, 7759094, 8199403, 8595899 and 5 more]; SLC9A3 [PMID 2536298, 2581505, 7631746, 7759094, 8199403, 8595899 and 5 more]; SLC9A4 [PMID 2536298, 2581505, 7631746, 7759094, 8199403, 8595899 and 5 more]; SLC9A7 [PMID 10535998, 11279194, 15522866, 15607730]; SLC9A8 [PMID 10535998, 11279194, 15522866, 15607730]; STS [PMID 1606923, 2668275, 2969800, 6957717, 10049998, 10535998 and 2 more]; SUOX [PMID 10535998, 14729666, 15607730]; UROD [PMID 4424886, 4441366, 5099217, 8329439, 10535998, 10585886 and 2 more].
SLC13A4 catalyses a step that precedes the step catalysed by ATP1A1 [PMID 2430951, 2477373, 2559024, 2838329, 8798450, 8833915 and 13 more]; ATP1A2 [PMID 2430951, 2477373, 2559024, 2838329, 8798450, 8833915 and 13 more]; ATP1A3 [PMID 2430951, 2477373, 2559024, 2838329, 8798450, 8833915 and 13 more]; ATP1A4 [PMID 2430951, 2477373, 2559024, 2838329, 8798450, 8833915 and 13 more]; ATP1B1 [PMID 2430951, 2477373, 2559024, 2838329, 8798450, 8833915 and 13 more]; ATP1B2 [PMID 2430951, 2477373, 2559024, 2838329, 8798450, 8833915 and 13 more]; ATP1B3 [PMID 2430951, 2477373, 2559024, 2838329, 8798450, 8833915 and 13 more]; ATP1B4 [PMID 8833915, 9159180, 10456317, 10535998, 15607730]; CLTRN [PMID 10535998, 15607730, 15632147, 18195088, 18400692, 19184091 and 1 more]; PAPSS1 [PMID 9576487, 9668121, 9771708, 10535998, 11161786, 11931637 and 2 more]; PAPSS2 [PMID 9576487, 9668121, 9714015, 9771708, 10535998, 11161786 and 4 more]; RRM1 [PMID 1324004, 2206910, 10535998, 12719981, 14722772, 15166008 and 4 more]; RRM2 [PMID 1324004, 2206910, 10535998, 12719981, 14722772, 15166008 and 4 more]; RRM2B [PMID 1324004, 2206910, 10535998, 12719981, 14722772, 15166008 and 4 more]; SLC10A2 [PMID 6469982, 7592981, 8132774, 9109432, 10535998, 12851823 and 2 more]; SLC12A1 [PMID 7629105, 8640224, 10535998, 10617769, 12657561, 12739168 and 1 more]; SLC12A3 [PMID 8528245, 8670281, 8812482, 10535998, 12739168, 15607730]; SLC13A1 [PMID 10535998, 10811962, 11161786, 15607730]; SLC13A2 [PMID 8946005, 8967342, 10535998, 12177002, 12445824, 15607730]; SLC13A3 [PMID 10099705, 10535998, 10794676, 15607730]; SLC13A5 [PMID 8946005, 8967342, 10535998, 12177002, 12445824, 15607730]; SLC17A1 [PMID 8815811, 10535998, 12750889, 12759754, 12811560, 15607730]; SLC17A2 [PMID 8815811, 10535998, 12750889, 12759754, 12811560, 15607730]; SLC17A3 [PMID 8815811, 10535998, 11161786, 12750889, 12759754, 12811560 and 2 more]; SLC17A4 [PMID 8815811, 10535998, 12750889, 12759754, 12811560, 15607730].
SLC13A4 catalyses a step that precedes the step catalysed by SLC1A1 [PMID 10535998, 14530974, 15607730]; SLC1A2 [PMID 10535998, 14530974, 15607730]; SLC1A4 [PMID 10535998, 11824937, 14502423, 14530974, 15607730]; SLC1A5 [PMID 10535998, 14530974, 15607730]; SLC1A6 [PMID 10535998, 14530974, 15607730]; SLC1A7 [PMID 10535998, 14530974, 15607730]; SLC20A1 [PMID 8815811, 10535998, 12750889, 12759754, 12811560, 15607730]; SLC22A5 [PMID 10535998, 10747860, 10891391, 10930503, 11133652, 11325958 and 3 more]; SLC23A1 [PMID 10471399, 10535998, 10556483, 10556521, 10631088, 11396616 and 4 more]; SLC24A2 [PMID 9478004, 10484410, 10535998, 10662833, 11294880, 12379639 and 2 more]; SLC24A3 [PMID 9478004, 10484410, 10535998, 10662833, 11294880, 12379639 and 2 more]; SLC25A10 [PMID 4441366, 10535998, 14598172, 15607730]; SLC25A20 [PMID 10535998, 10823827, 15607730]; SLC26A1 [PMID 10535998, 12759755, 15607730]; SLC26A11 [PMID 10535998, 12759755, 15607730]; SLC26A2 [PMID 10535998, 12759755, 15607730]; SLC26A3 [PMID 10535998, 12759755, 15607730]; SLC26A7 [PMID 10535998, 12759755, 15607730]; SLC26A9 [PMID 10535998, 12759755, 15607730]; SLC27A2 [PMID 10479480, 10535998, 12856180, 15522816, 15607730]; SLC27A3 [PMID 9878842, 10535998, 12856180, 15522816, 15607730]; SLC27A4 [PMID 9878842, 10535998, 12856180, 15522816, 15607730]; SLC27A5 [PMID 10479480, 10535998, 12856180, 15522816, 15607730]; SLC28A2 [PMID 10535998, 12856181, 15607730]; SLC28A3 [PMID 10535998, 12856181, 15607730].
SLC13A4 catalyses a step that precedes the step catalysed by SLC34A2 [PMID 8815811, 10535998, 12750889, 12759754, 12811560, 15607730]; SLC34A3 [PMID 8815811, 10535998, 12750889, 12759754, 12811560, 15607730]; SLC38A1 [PMID 1348489, 1376926, 7534987, 8954799, 10391915, 10535998 and 11 more]; SLC38A2 [PMID 1348489, 7534987, 8954799, 10535998, 10747860, 10891391 and 9 more]; SLC38A3 [PMID 10535998, 10823827, 12845534, 15607730, 18195088]; SLC38A4 [PMID 1348489, 1376926, 7534987, 8954799, 10391915, 10535998 and 11 more]; SLC38A5 [PMID 10535998, 10823827, 12845534, 15607730, 18195088]; SLC3A1 [PMID 10535998, 14770310, 15607730]; SLC3A2 [PMID 1348489, 1376926, 7534987, 8954799, 10391915, 10535998 and 11 more]; SLC4A10 [PMID 10535998, 14722772, 15607730]; SLC4A7 [PMID 9235899, 9651366, 10347222, 10362779, 10535998, 10545938 and 9 more]; SLC4A8 [PMID 10535998, 14722772, 15607730]; SLC5A1 [PMID 1372904, 2490366, 7537337, 7789985, 8063771, 8559252 and 12 more]; SLC5A10 [PMID 1372904, 1415574, 7537337, 7789985, 8282810, 10535998 and 5 more]; SLC5A11 [PMID 1372904, 7537337, 7789985, 10535998, 12039040, 12133831 and 3 more]; SLC5A12 [PMID 1372904, 1415574, 7537337, 7789985, 8282810, 10535998 and 5 more]; SLC5A2 [PMID 1372904, 1415574, 7537337, 7789985, 8282810, 10535998 and 5 more]; SLC5A3 [PMID 1372904, 1415574, 2490366, 7537337, 7789985, 8063771 and 16 more]; SLC5A5 [PMID 1372904, 2490366, 7537337, 7789985, 8063771, 8559252 and 10 more]; SLC5A7 [PMID 10535998, 11027560, 11068039, 12675135, 15607730]; SLC5A9 [PMID 1372904, 1415574, 7537337, 7789985, 8282810, 10535998 and 6 more]; SLC6A1 [PMID 10535998, 12719981, 15607730]; SLC6A11 [PMID 10535998, 12719981, 15607730]; SLC6A12 [PMID 10535998, 12719981, 15607730]; SLC6A13 [PMID 10535998, 12719981, 15607730].
SLC13A4 catalyses a step that precedes the step catalysed by SLC6A14 [PMID 1348489, 1376926, 7534987, 8954799, 10391915, 10535998 and 14 more]; SLC6A2 [PMID 10535998, 12719981, 15607730]; SLC6A20 [PMID 10535998, 15607730, 15632147, 18195088, 18400692, 19184091 and 1 more]; SLC6A3 [PMID 10535998, 12719981, 15607730]; SLC6A4 [PMID 10535998, 12719981, 15607730]; SLC6A5 [PMID 10535998, 12719981, 15607730]; SLC6A6 [PMID 1324004, 2206910, 8010975, 10535998, 12719981, 15166008 and 4 more]; SLC6A7 [PMID 10535998, 12719981, 15607730]; SLC6A8 [PMID 10535998, 12719981, 15607730]; SLC7A1 [PMID 1348489, 1376926, 7534987, 8954799, 10391915, 10535998 and 11 more]; SLC7A2 [PMID 1348489, 1376926, 7534987, 8954799, 10391915, 10535998 and 11 more]; SLC7A3 [PMID 1348489, 1376926, 7534987, 8954799, 10391915, 10535998 and 11 more]; SLC7A5 [PMID 10535998, 14770309, 14770310, 15607730]; SLC7A6 [PMID 10535998, 11546643, 14770309, 14770310, 15607730, 18195088]; SLC7A7 [PMID 10535998, 11546643, 14770310, 15607730, 18195088]; SLC7A9 [PMID 10535998, 12811560, 15607730]; SLC8A2 [PMID 2484986, 10535998, 12406570, 15607730]; SLC9A1 [PMID 2536298, 2581505, 7631746, 7759094, 8199403, 8595899 and 5 more]; SLC9A2 [PMID 2536298, 2581505, 7631746, 7759094, 8199403, 8595899 and 5 more]; SLC9A3 [PMID 2536298, 2581505, 7631746, 7759094, 8199403, 8595899 and 5 more]; SLC9A4 [PMID 2536298, 2581505, 7631746, 7759094, 8199403, 8595899 and 5 more]; SLC9A7 [PMID 10535998, 11161786, 11279194, 11940519, 15522866, 15607730]; SLC9A8 [PMID 10535998, 11161786, 11279194, 15522866, 15607730]; STS [PMID 1606923, 2969800, 10049998, 10535998, 11886493, 15607730]; UROD [PMID 4424886, 4441366, 5099217, 8329439, 10535998, 10585886 and 2 more].
SLC13A4 controls transport of the chemical Sodium [PMID 10535998, 15607730]; sulfate [PMID 10535998, 11161786, 15607730].